Organism: Mus musculus

Ligands in cell-cell communication lists:
Adam12 (Disintegrin and metalloproteinase domain-containing protein 12): listed by Cain 2020, CellTalkDB, ConnectomeDB2025, LIANA mouse consensus, NicheNet v1, OmniPath ligrecextra, Skelly 2018; inferred from the human pair; stimulation; PMID 10944520
Adam15 (Disintegrin and metalloproteinase domain-containing protein 15): listed by Cain 2020, CellTalkDB, ConnectomeDB2025, LIANA mouse consensus, NicheNet v1, OmniPath ligrecextra, Skelly 2018; inferred from the human pair; stimulation; PMID 10944520
Vegfc (Vascular endothelial growth factor C): listed by Cain 2020, CellTalkDB, ConnectomeDB2025, LIANA mouse consensus, OmniPath ligrecextra, Skelly 2018, Yuzwa 2016; inferred from the human pair; PMID 15590642
Adam2 (Disintegrin and metalloproteinase domain-containing protein 2): listed by Cain 2020, CellTalkDB, ConnectomeDB2025, LIANA mouse consensus, OmniPath ligrecextra, Skelly 2018; inferred from the human pair; PMID 21060781
Plg (Plasminogen): listed by Cain 2020, ConnectomeDB2025, LIANA mouse consensus, NicheNet v1, OmniPath ligrecextra, Skelly 2018; inferred from the human pair; stimulation; PMID 15247268
Tnc (Tenascin): listed by Cain 2020, CellTalkDB, ConnectomeDB2025, NicheNet v1, OmniPath ligrecextra, Skelly 2018; inferred from the human pair; stimulation; PMID 26055518, 22553313, 29259017, 32196115
F13a1 (Coagulation factor XIII A chain): listed by Cain 2020, ConnectomeDB2025, LIANA mouse consensus, OmniPath ligrecextra, Skelly 2018; inferred from the human pair; PMID 10816592
Fn1 (Fibronectin): listed by Cain 2020, ConnectomeDB2025, LIANA mouse consensus, OmniPath ligrecextra, Skelly 2018; inferred from the human pair; stimulation; PMID 11839764
Tgm2 (Protein-glutamine gamma-glutamyltransferase 2): listed by Cain 2020, ConnectomeDB2025, LIANA mouse consensus, OmniPath ligrecextra, Skelly 2018; inferred from the human pair; PMID 10816592, 32196115
Vcam1 (Vascular cell adhesion protein 1): listed by Cain 2020, CellTalkDB, ConnectomeDB2025, NicheNet v1, Skelly 2018; inferred from the human pair; predicted; PMID 9565552, 10209034
Vegfa (Vascular endothelial growth factor A, long form): listed by Cain 2020, ConnectomeDB2025, LIANA mouse consensus, Skelly 2018, Yuzwa 2016; inferred from the human pair; PMID 17363377
Vegfd (Vascular endothelial growth factor D): listed by CellTalkDB, ConnectomeDB2025, NicheNet v1, OmniPath ligrecextra, Yuzwa 2016; inferred from the human pair; predicted; PMID 15590642
Csf2 (Granulocyte-macrophage colony-stimulating factor): listed by Cain 2020, LIANA mouse consensus, OmniPath ligrecextra, Skelly 2018; PMID 32196115
Spp1 (Osteopontin): listed by CellTalkDB, ConnectomeDB2025, NicheNet v1, Skelly 2018; inferred from the human pair; PMID 23192608, 21321126, 10593924, 16005200, 19417209
L1cam (Neural cell adhesion molecule L1): listed by ConnectomeDB2025, NicheNet v1; inferred from the human pair; predicted; PMID 10871287
Sgpp1 (Sphingosine-1-phosphate phosphatase 1): listed by Cain 2020, Yuzwa 2016
Vwf (von Willebrand factor): listed by ConnectomeDB2025, LIANA mouse consensus; inferred from the human pair; PMID 10816592
Col1a1 (Collagen alpha-1(I) chain): listed by NicheNet v1
Col2a1 (Collagen alpha-1(II) chain): listed by NicheNet v1
D3Z4N2: listed by OmniPath ligrecextra; stimulation; PMID 10593924
Itgb1 (Integrin beta-1): listed by NicheNet v1; predicted
Itgb7 (Integrin beta-7): listed by NicheNet v1; predicted
Lama1 (Laminin subunit alpha-1): listed by NicheNet v1
Lamc3 (Laminin subunit gamma-3): listed by NicheNet v1
Plaur (Urokinase plasminogen activator surface receptor): listed by ConnectomeDB2025; inferred from the human pair; PMID 11053440
Q3UPN1: listed by OmniPath ligrecextra; PMID 10209034, 10926928
Svep1 (Sushi, von Willebrand factor type A, EGF and pentraxin domain-containing protein 1): listed by ConnectomeDB2025; inferred from the human pair; PMID 35802072

Receptor: Itga9
Protein name: Integrin alpha-9